plsB, glycerol-3-phosphate O-acyltransferase (Escherichia coli K-12)
============================================================

Lipid-related gene in the LIPID MAPS Proteome Database (LMP007548). Gene ID 948541. UniProt P0A7A7.

Synonyms: ECK4033; JW4001
Summary: HT_Cmplx46_Mem: [More information is available at EcoGene: EG10740]. Membrane-bound glycerol-3-phosphate acyltransferase catalyzes the first step in phospholipid biosynthesis. [More information is available at EcoCyc: EG10740].
Biophysicochemical Properties: Kinetic parameters: KM=49 uM for glycerol-3-phosphate {ECO:0000269 PubMed:10231527, ECO:0000269 PubMed:7026564}; Vmax=13.1 nmol/min/mg enzyme with glycerol-3-phosphate as substrate {ECO:0000269 PubMed:10231527, ECO:0000269 PubMed:7026564}; pH dependence: Optimum pH is 8.5. {ECO:0000269 PubMed:10231527, ECO:0000269 PubMed:7026564};
Catalytic Activity: Acyl-CoA + sn-glycerol 3-phosphate = CoA + 1- acyl-sn-glycerol 3-phosphate.
Function: Catalyzes the transfer of an acyl group from acyl-ACP to glycerol-3-phosphate (G3P) to form lysophosphatidic acid (LPA). This enzyme can utilize either acyl-CoA or acyl-ACP as the fatty acyl donor. {ECO:0000269 PubMed:17645809, ECO:0000269 PubMed:6997313}.
Pathway: Phospholipid metabolism; CDP-diacylglycerol biosynthesis; CDP-diacylglycerol from sn-glycerol 3-phosphate: step 1/3.
Similarity: Belongs to the GPAT/DAPAT family. {ECO:0000305}.
Subcellular Location: Cell inner membrane {ECO:0000269 PubMed:16294310, ECO:0000269 PubMed:4943977}; Peripheral membrane protein {ECO:0000269 PubMed:16294310, ECO:0000269 PubMed:4943977}; Cytoplasmic side {ECO:0000269 PubMed:16294310, ECO:0000269 PubMed:4943977}.
Subunit: Interacts with ACP, YbgC and PssA, forming altogether a complex at the inner membrane. {ECO:0000269 PubMed:16294310}.
KEGG pathways: Glycerolipid metabolism; Glycerophospholipid metabolism; Metabolic pathways
BioCyc pathways: CDP-diacylglycerol biosynthesis I; CDP-diacylglycerol biosynthesis II; phosphatidylglycerol biosynthesis II (non-plastidic); phosphatidylglycerol biosynthesis I (plastidic); phospholipid biosynthesis I
GO function: glycerol-3-phosphate O-acyltransferase activity (IMP)
GO process: CDP-diacylglycerol biosynthetic process (IEA); fatty acid metabolic process (IMP); phospholipid biosynthetic process (IMP)
GO component: integral component of plasma membrane (IDA)
Domains: Glycerol-3-phosphate O-acyltransferase/Dihydroxyacetone phosphate acyltransferase; Glycerol-3-phosphate acyltransferase, PlsB; Phospholipid/glycerol acyltransferase